Functional role of PI3K and PTEN in chemotaxis
The role of phosphoinositide-regulated actin reorganization in chemotaxis and cell migration. C-Y Wu, et al. Br J Pharmacol. 2014 Dec;171(24):5541-5554. PMC4290701, Figure 2

Functional role of PI3K and PTEN in chemotaxis. (A) Spatial-temporal regulation of PTEN and PI3K induces cell polarization in response to a chemoattractant signal. When cells sense the chemoattractant signal, a signalling pathway yet to be identified promotes the rapid translocation of PI3K to the leading edge facing the higher chemoattractant concentration and the delocalization of PTEN from the leading edge. Therefore, PI(3,4,5)P3 is synthesized from PI(4,5)P2 at the leading edge and prevented from accumulating on the sides and at the back of the cell by PTEN, causing a very steep anterior/posterior PI(3,4,5)P3 gradient. (B) Chemotaxis signal pathway in Dictyostelium and neutrophils. Binding of chemoattractant to G-protein coupled receptors releases the Gα heterodimer from the heterotrimeric Gα proteins. Dissociated Gα proteins stimulate PI(3,4,5)P3 production via PI3K and lead to membrane translocation of PI(3,4,5)P3-binding ABPs, probably the members of myosin I. Finally, there is remodelling of the actin cytoskeleton at the leading edge required for the formation of novel cell protrusions.

Text mining of the figure suggests these Homo sapiens genes: PIK3CD, PIK3CG, PIK3CA, ACTA1, SHBG, NMUR1, PIK3CB, ACTG2, PIK3R5, ACTA2, PIK3R4, ACTC1, PTEN, PIK3R6, ACTG1, ACTB, PIK3R3
